Drug metabolism - other enzymes

ModelSEED model template for fungi. Each reaction is followed by the functional roles that bring it into a model.

S-Adenosyl-L-methionine + Thiopurine <=> S-Adenosyl-homocysteine + H+ + Thiopurine S-methylether (rxn02629; conditional)
2 H2O + 2 O2 + Mercaptopurine <=> 2 H2O2 + 6-Thiourate (rxn11763; conditional)
PRPP + Mercaptopurine <=> PPi + H+ + 6-Thioinosine 5'-monophosphate (rxn11765; conditional)
S-Adenosyl-L-methionine + 6-Thioinosine 5'-monophosphate <=> S-Adenosyl-homocysteine + 6-Methylthioinosine-5'-monophosphate (rxn11767; conditional)
PRPP + 6-Methylmercaptopurine <=> PPi + 6-Methylthioinosine-5'-monophosphate (rxn11766; conditional)
PRPP + Thioguanine <=> PPi + 6-Thioguanosine monophosphate (rxn11773; conditional)
S-Adenosyl-L-methionine + 6-Thioguanosine monophosphate <=> S-Adenosyl-homocysteine + 6-Methylthioguanosine monophosphate (rxn11774; conditional)
H2O + Capecitabine <=> CO2 + 5'-Deoxy-5-fluorocytidine + 1-Pentanol (rxn12023; conditional)
H2O + H+ + 5'-Deoxy-5-fluorocytidine <=> NH3 + Doxifluridine (rxn11749; conditional)
Phosphate + Doxifluridine <=> 5-FU + 5-Deoxyribose-1-phosphate (rxn11750; conditional)
NADPH + H+ + 5-FU <=> NADP + 5-Fluorodihydrouracil (rxn11754; conditional)
H2O + 5-Fluorodihydrouracil <=> H+ + 2-Fluoro-3-ureidopropionic acid (rxn11755; conditional)
H2O + 2 H+ + 2-Fluoro-3-ureidopropionic acid <=> CO2 + NH3 + alpha-Fluoro-beta-alanine (rxn11756; conditional)
H2O + Irinotecan <=> H+ + SN-38 + 1,4'-Bipiperidine-1'-carboxylic acid (rxn12028; conditional)
UDPglucuronate + SN-38 <=> UDP + H+ + SN-38G (rxn11787; conditional)
H2O + NPC <=> H+ + SN-38 + 4-Amino-1-piperidinecarboxylic acid (rxn12030; conditional)
H2O + SN-38G <=> Glucuronate + SN-38 (rxn11788; conditional)
Ribose 1-phosphate + 5-FU <=> Phosphate + 5-Fluorouridine (rxn11757; conditional)
ATP + 5-Fluorouridine <=> ADP + H+ + 5-Fluorouridine monophosphate (rxn11760; conditional)
deoxyribose-1-phosphate + 5-FU <=> Phosphate + Floxuridine (rxn11758; conditional)
ATP + Floxuridine <=> ADP + H+ + 5-Fluorodeoxyuridine monophosphate (rxn11761; conditional)
PRPP + 5-FU <=> PPi + 5-Fluorouridine monophosphate (rxn11759; conditional)
H2O + NAD + 6-Thioinosine 5'-monophosphate <=> NADH + 6-Thioxanthine 5'-monophosphate (rxn11768; conditional)
  requires: IMP dehydrogenase (EC 1.1.1.205)
H2O + ATP + L-Glutamine + 6-Thioxanthine 5'-monophosphate <=> PPi + AMP + L-Glutamate + 2 H+ + 6-Thioguanosine monophosphate (rxn11772; conditional)
H2O + 6-Thioinosine-5'-triphosphate <=> PPi + 2 H+ + 6-Thioinosine 5'-monophosphate (rxn11771; conditional)
ATP + H+ + 6-Thioinosine 5'-monophosphate <=> ADP + 6-Thioinosine-5'-diphosphate (rxn12025; conditional)
ATP + 6-Thioinosine-5'-diphosphate <=> ADP + 6-Thioinosine-5'-triphosphate (rxn12026; conditional)
Acetyl-CoA + Isoniazid <=> CoA + N-Acetylisoniazid (rxn11776; conditional)
H2O + N-Acetylisoniazid <=> H+ + Isonicotinic acid + Acetylhydrazine (rxn11777; conditional)
Acetyl-CoA + Acetylhydrazine <=> CoA + Diacetylhydrazine (rxn11778; conditional)
H2O + Isoniazid <=> H+ + Hydrazine + Isonicotinic acid (rxn11779; gapfilling)
Pyruvate + Isoniazid <=> H2O + Isoniazid pyruvate (rxn11781; gapfilling)
Glycine + Isonicotinic acid <=> H2O + Isonicotinylglycine (rxn11780; gapfilling)
2-Oxoglutarate + Isoniazid <=> H2O + Isoniazid alpha-ketoglutaric acid (rxn11782; gapfilling)